Organism: Homo sapiens
Source: CORUM
Cell line: 293T cells
Purification: anti tag coimmunoprecipitation
Reference: PMID 24793695

Subunits (3):
- CCDC8 (coiled-coil domain containing 8 subunit of 3M complex): Coiled-coil domain-containing protein 8
- CUL7 (cullin 7): Cullin-7
- OBSL1 (obscurin like cytoskeletal adaptor 1): Obscurin-like protein 1

Complex: 3M core complex
Synonyms: CUL7-CCDC8-OBSL1 complex
Functions: microtubule cytoskeleton organization; cytoplasm; centrosome
Disease: Besides CUL7, two additional genes, OBSL1 and CCDC8, have been foundto be mutated in 3M syndrome. These three genes are mutated in a mutually exclusive manner, with CUL7 being the most frequently mutated (~65%), followed by OBSL1 (~30%) and CCDC8 (~5%).
